# The Putative Auxiliary Aromatic Acid Exporter (AaeX) Family (TC 8.A.48)

Transporter Classification Database family. Class 8: Accessory Factors Involved in Transport; subclass 8.A: Auxiliary transport proteins.

The AaeX family (the DUF1656 family) includes many small proteins of 60 - 90 aas and 2 TMSs. These proteins are associated with and encoded within operons encoding transporters of the AAE (TC# 2.A.85) Family. Some members are annotated (probably incorrectly) FixA.